Candidate Homo sapiens genes, from OCR of the figure and alias matching: NEB, CDA, PC, AR

Caption: (a) Synthesis of N-containing aromatics from β-O-4 model compounds; and reaction pathways for the reductive amination of β-O-4 model compounds to (b) benzylamines; (c) N-heterocycles; (d) quinoxalines, quinolines and pyrimidines; (e) synthesis of meridianin derivative and graveolinine analogue
Paper: Synthesis of bio-based N-containing compounds from biomass. Jianwei Ji, et al. Natl Sci Rev. 2025 Nov;12(11). PMC12636462, F7
Pathway figure: Synthesis of bio-based N-containing compounds from biomass
